enabled by SCS3 Scer
GO-CAM causal activity model. Organism: Saccharomyces cerevisiae S288C.
Gene products: SCS3

Activities in causal order:
1. activity of SCS3 [mutant phenotype: PMID 33033181]
   is causally upstream of or within step 2 (phospholipid homeostasis) [mutant phenotype: PMID 33033181]

2. phospholipid homeostasis
   occurs in: endoplasmic reticulum [PMID 33033181]
   part of: lipid droplet formation [PMID 33033181]